Regulon: ScrR regulon
Organism: Streptococcus pyogenes M1 GAS
Source: RegPrecise 3
Regulator type: Transcription factor
Regulation mode: repressor
Size: 3 genes in 2 operons
Method: comparative genomics reconstruction; positions are relative to the first gene's start codon
Biological process: Sucrose utilization
Effector: Sucrose-6-phosphate
Regulator family: LacI
Regulator locus tag: SPy1817
Regulog: ScrR - Streptococcaceae

Regulated operons:
- scrB-scrR. Site: TATGTCAAGCGCCTAACATA at -109 (score 6.1). Genes: scrB (SPy1816): Sucrose-6-phosphate hydrolase (EC 3.2.1.26); scrR (SPy1817): Sucrose utilization regulator ScrR, LacI family.
- scrA. Site: TATGTTAGGCGCTTGACATA at -152 (score 6.2). Genes: scrA (SPy1815): Sucrose-specific PTS system, EIIABC component (EC 2.7.1.69).
